MNXR114413: reaction in the MetaNetX namespace

Reaction: Reduced acceptor (MNXM1102419) + S-adenosyl-L-methionine (MNXM1363767) + hop-22(29)-ene (MNXM736510) = L-methionine (MNXM738804) + Adenosylhopane (MNXM741747) + Acceptor (MNXM8975)
Not balanced or not checked.
Compounds:
- Reduced acceptor (MNXM1102419; keggC:C00030)
- S-adenosyl-L-methionine (MNXM1363767; chebi:59789), C15H23N6O5S, charge 1, SMILES C[S+](CC[C@H]([NH3+])C(=O)[O-])C[C@H]1O[C@@H](N2C=NC3=C2N=CN=C3N)[C@H](O)[C@@H]1O
- hop-22(29)-ene (MNXM736510; chebi:4648), C30H50, charge 0, SMILES C=C(C)[C@H]1CC[C@]2(C)[C@H]3CC[C@@H]4[C@@]5(C)CCCC(C)(C)[C@@H]5CC[C@@]4(C)[C@]3(C)CC[C@@H]12
- L-methionine (MNXM738804; chebi:57844), C5H11NO2S, charge 0, SMILES CSCC[C@H]([NH3+])C(=O)[O-]
- Adenosylhopane (MNXM741747; keggC:C21117), C40H63N5O3, charge 0, SMILES C[C@H](CC[C@H]1O[C@@H](N2C=NC3=C2N=CN=C3N)[C@H](O)[C@@H]1O)[C@H]1CC[C@]2(C)[C@H]3CC[C@@H]4[C@@]5(C)CCCC(C)(C)[C@@H]5CC[C@@]4(C)[C@]3(C)CC[C@@H]12
- Acceptor (MNXM8975; keggC:C00028)

The same reaction in each source database:
- KEGG R11112: Diploptene + S-Adenosyl-L-methionine + Reduced acceptor <=> Adenosylhopane + L-Methionine + Acceptor
